mathematical model, with accompanying quantitative experimental data, for binding and trafficking properties of the epidermal growth factor (EGF) receptor on B82 fibroblasts, and propose a theoretical dependence of cell proliferation rate on these properties. Model encoded by Matthieu Maire adn submitted to BioModels by Krishna Kumar Tiwari.
Publication: Epidermal growth factor binding and trafficking dynamics in fibroblasts: relationship to cell proliferation | Cindy Starbuck, H. Steven Wiley, Douglas A.Lauffenburger | Chemical Engineering Science , 1/ 1990 , Volume 45 , Issue 8 , pages: 2367-2373 , DOI: 10.1016/0009-2509(90)80117-W | Department of Chemical Engineering University of Pennsylvania Philadelphia, PA 19104 USA Division of Cell Biology and Immunology University of Utah School of Medicine Salt Lake City, UT 84132 USA | We provide a mathematical model, with accompanying quantitative experimental data, for binding and trafficking properties of the epidermal growth factor (EGF) receptor on B82 fibroblasts, and propose a theoretical dependence of cell proliferation rate on these properties. The signal for cell proliferation is generated by intrinsic EGF-receptor (EGFR) tyrosine kinase activation via EGF binding at the cell surface, and terminated by receptor/growth factor complex internalization and degradation. Our model consists of kinetic equations which describe the binding, internalization, and recycling of EGF and EGFR, along with a simple expression relation the dependence of cell cycle progression on EGFR dynamics. We show that, with key model parameters determined independently from EGF/fibroblast binding and internalization experiments, our model successfully predicts, as a first step, kinetic data for EGF binding to and internalization by B82 cells at 37°C

Format: SBML (L2V4)

Annotations: hasProperty (1 statement); Mathematical Modelling Ontology Ordinary differential equation model; isDescribedBy (1 statement)

This describes Starbuck1990 - EGF binding and trafficking dynamics in Fibroblast (BioModels MODEL2003190005).